Regulator: MMP8
Type: protein
Organism: Homo sapiens
Identifier: P22894
Protein name: Neutrophil collagenase

Targets:
- MMP8 up-regulates ECM_disassembly (phenotype) (indirect). PMID 17318226
- MMP8 down-regulates ECM (stimulus) (indirect). PMID 17318226
- MMP8 destabilizes FGA by cleavage at Ala20, Leu442. PMID 10930399